SCF E3 ubiquitin ligase complex, FBXL13 variant
Organism: Homo sapiens
Complex Portal accession: CPX-2241
Also called: SCF-FBXL13 complex; CRL1-FBXL13 complex
Assembly: Heterotetramer

E3 ubiquitin ligase which catalyzes the transfer of ubiquitin from an E2 enzyme to a substrate bound to a substrate receptor by promoting the formation of an isopeptide bond between the Ub carboxy-terminus and specific lysine side chains on the substrate. SCF-FBXL13 target proteins include the centrosomal protein CEP192 (Q8TEP8) which is required for mitotic centrosome maturation, microtubule nucleation and bipolar spindle assembly.

Properties: The cullin protein (CUL1) acts as an assembly factor that provides a scaffold for assembly of a RING box-domain protein (RBX1), the adaptor protein (SKP1) and a substrate receptor. CUL1 consists of an N-terminal helical region that adopts a long stalk-like structure and binds the SKP1-F box protein, and a C-terminal globular domain that binds RBX1. CUL1 binds the SKP1-F box protein complex through the N-terminal portion of its first cullin repeat interacting with both SKP1 and the F-box motif.

Gene Ontology: SCF ubiquitin ligase complex (GO:0019005); SCF-dependent proteasomal ubiquitin-dependent protein catabolic process (GO:0031146); ubiquitin binding (GO:0043130); ubiquitin protein ligase activity (GO:0061630); regulation of centrosome duplication (GO:0010824)

Components:
RBX1 (E3 ubiquitin-protein ligase RBX1, UniProt P62877), 1 copy
SKP1 (S-phase kinase-associated protein 1, UniProt P63208), 1 copy
CUL1 (Cullin-1, UniProt Q13616), 1 copy
FBXL13 (F-box and leucine-rich repeat protein 13, UniProt Q8NEE6), 1 copy

EC: 2.3.2.27
PDB structures: 1LDJ
Evidence: biological system reconstruction evidence based on paralogy evidence used in manual assertion (ECO:0005546)
References: PMID 11961546, PMID 15520277, PMID 34445249, PMID 35438057, PMID 29348145